Tyrosine, Tryptophan, and Phenylalanine Metabolism in Escherichia coli SE11
Subsystem of iECSE_1348, a genome-scale metabolic model of Escherichia coli SE11. It holds 23 reactions and 24 genes.

1. 3-deoxy-D-arabino-heptulosonate 7-phosphate synthetase, EC 2.5.1.54
   D-Erythrose 4-phosphate + H2O + Phosphoenolpyruvate => 2-Dehydro-3-deoxy-D-arabino-heptonate 7-phosphate + Phosphate  (cytosol)
   Genes: ECSE_2885 or ECSE_0807 or ECSE_1829

2. 3-dehydroquinate synthase, EC 4.2.3.4
   2-Dehydro-3-deoxy-D-arabino-heptonate 7-phosphate => 3-Dehydroquinate + Phosphate  (cytosol)
   Genes: ECSE_3650

3. 3-dehydroquinate dehydratase, irreversible, EC 4.2.1.10
   3-Dehydroquinate => 3-Dehydroshikimate + H2O  (cytosol)
   Genes: ECSE_1816

4. Shikimate dehydrogenase, EC 1.1.1.25, 1.1.1.282
   3-Dehydroshikimate + H+ + Nicotinamide adenine dinucleotide phosphate - reduced <=> Nicotinamide adenine dinucleotide phosphate + Shikimate  (cytosol)
   Genes: ECSE_1815 or ECSE_3556

5. Shikimate kinase, EC 2.7.1.71
   ATP + Shikimate => ADP + H+ + Shikimate 5-phosphate  (cytosol)
   Genes: ECSE_3651 or ECSE_0409

6. 3-phosphoshikimate 1-carboxyvinyltransferase, EC 2.5.1.19
   Phosphoenolpyruvate + Shikimate 5-phosphate <=> 5-O-(1-Carboxyvinyl)-3-phosphoshikimate + Phosphate  (cytosol)
   Genes: ECSE_0967

7. Chorismate synthase, EC 4.2.3.5
   5-O-(1-Carboxyvinyl)-3-phosphoshikimate => Chorismate + Phosphate  (cytosol)
   Genes: ECSE_2638

8. Anthranilate synthase, EC 4.1.3.27
   Chorismate + L-Glutamine => Anthranilate + L-Glutamate + H+ + Pyruvate  (cytosol)
   Genes: ECSE_1312 and ECSE_1313

9. Acetyl-CoA:anthranilate acetyltransferase
   Acetyl-CoA + Anthranilate => N-Acetylanthranilate + Coenzyme A  (cytosol)
   Genes: ECSE_1552

10. Anthranilate phosphoribosyltransferase, EC 2.4.2.18
   Anthranilate + 5-Phospho-alpha-D-ribose 1-diphosphate => Diphosphate + N-(5-Phospho-D-ribosyl)anthranilate  (cytosol)
   Genes: ECSE_1312

11. Phosphoribosylanthranilate isomerase (irreversible), EC 5.3.1.24
   N-(5-Phospho-D-ribosyl)anthranilate => 1-(2-Carboxyphenylamino)-1-deoxy-D-ribulose 5-phosphate  (cytosol)
   Genes: ECSE_1311

12. Indole-3-glycerol-phosphate synthase, EC 4.1.1.48
   1-(2-Carboxyphenylamino)-1-deoxy-D-ribulose 5-phosphate + H+ => C'-(3-Indolyl)-glycerol 3-phosphate + CO2 + H2O  (cytosol)
   Genes: ECSE_1311

13. Tryptophan synthase (indoleglycerol phosphate), EC 4.2.1.20
   C'-(3-Indolyl)-glycerol 3-phosphate + L-Serine => Glyceraldehyde 3-phosphate + H2O + L-Tryptophan  (cytosol)
   Genes: ECSE_1309 and ECSE_1310

14. Tryptophanase (L-tryptophan), EC 4.1.99.1
   H2O + L-Tryptophan <=> Indole + Ammonium + Pyruvate  (cytosol)
   Genes: ECSE_3994

15. Tryptophan synthase (indole), EC 4.2.1.122, 4.2.1.20
   Indole + L-Serine => H2O + L-Tryptophan  (cytosol)
   Genes: ECSE_1309 and ECSE_1310

16. Tryptophan synthase (indoleglycerol phosphate), EC 4.1.2.8, 4.2.1.20
   C'-(3-Indolyl)-glycerol 3-phosphate => Glyceraldehyde 3-phosphate + Indole  (cytosol)
   Genes: ECSE_1309 and ECSE_1310

17. Phenylalanine transaminase, EC 2.6.1.57, 2.6.1.5, 2.6.1.9, 2.6.1.1
   2-Oxoglutarate + L-Phenylalanine <=> L-Glutamate + Phenylpyruvate  (cytosol)
   Genes: ECSE_4347 or ECSE_0987 or ECSE_4053

18. Tyrosine transaminase, EC 2.6.1.57, 2.6.1.5, 2.6.1.9, 2.6.1.1
   2-Oxoglutarate + L-Tyrosine <=> 3-(4-Hydroxyphenyl)pyruvate + L-Glutamate  (cytosol)
   Genes: ECSE_4347 or ECSE_0987

19. Chorismate mutase, EC 5.4.99.5
   Chorismate => Prephenate  (cytosol)
   Genes: ECSE_2883 or ECSE_2884

20. Prephenate dehydrogenase, EC 1.3.1.12
   Nicotinamide adenine dinucleotide + Prephenate => 3-(4-Hydroxyphenyl)pyruvate + CO2 + Nicotinamide adenine dinucleotide - reduced  (cytosol)
   Genes: ECSE_2884

21. Prephenate dehydratase, EC 4.2.1.91, 4.2.1.51
   H+ + Prephenate => CO2 + H2O + Phenylpyruvate  (cytosol)
   Genes: ECSE_2883

22. Quinate dehydrogenase, EC 1.1.1.24, 1.1.1.282
   Nicotinamide adenine dinucleotide + Quinate <=> 3-Dehydroquinate + 2 H+ + Nicotinamide adenine dinucleotide - reduced  (cytosol)
   Genes: ECSE_1815

23. Phospho-L-tyrosine phosphatase (periplasmic)
   H2O + Phosphotyrosine => Phosphate + L-Tyrosine  (periplasm)
   Genes: ECSE_4349